NADP-dependent glutamate dehydrogenase 2 (GDH3, UniProt P39708)

Organism: Saccharomyces cerevisiae S288C
EC: 1.4.1.4

Reactions catalysed
Oxoglutaric acid + Ammonium + NADPH + Hydrogen Ion => Water + NADP + L-Glutamic acid